NOB1 (Homo sapiens): relations recorded in Comparative Toxicogenomics Database

NOB1 is affected by (-)-epigallocatechin 3-gallate [PMID 22079256]; FR900359 [PMID 37730182]; N(alpha)-methyl-L-tryptophan [PMID 31054353]; all-trans-retinoic acid [PMID 33167477]; aristolochic acid A [PMID 33212167]; benzo[a]pyrene [PMID 27901495]; caffeine [PMID 35688186]; coumarin [PMID 35688186]; cyclosporin A [PMID 25562108]; cylindrospermopsin [PMID 24921660]; ivermectin [PMID 32959892]; perfluorononanoic acid [PMID 32588087]; phenobarbital [PMID 19159669]; potassium chromate [PMID 22079256]; ribonucleotide; sodium arsenite [PMID 30528433]; sunitinib [PMID 31533062]; valproic acid [PMID 17292431, 23179753, 25979313].